Olah, oleoyl-ACP hydrolase (Mus musculus)

Lipid-related gene in the LIPID MAPS Proteome Database (LMP001151). Gene ID 99035. UniProt Q8R197.

Synonyms: AI607300; E230009B14Rik; Thedc1
Alternate names: S-acyl fatty acid synthase thioesterase, medium chain; thioesterase II; thioesterase domain containing 1; thioesterase domain-containing protein 1
Map Location: 2 A1 2
EC Number: 3.1.2.14
Catalytic Activity: Oleoyl-[acyl-carrier-protein] + H(2)O = [acyl- carrier-protein] + oleate.
Function: In fatty acid biosynthesis chain termination and release of the free fatty acid product is achieved by hydrolysis of the thio ester by a thioesterase I, a component of the fatty acid synthetase complex. The chain length of the released fatty acid is usually C16. However, in the mammary glands of non-ruminant mammals, and in the uropygial gland of certain waterfowl there exists a second thioesterase which releases medium-chain length fatty acids (C8 to C2) (By similarity). {ECO:0000250}.
Similarity: Belongs to the thioesterase family. {ECO:0000305}.
KEGG pathways: Fatty acid biosynthesis; Metabolic pathways
BioCyc pathways: acyl-CoA hydrolysis
GO function: myristoyl-[acyl-carrier-protein] hydrolase activity (IEA); oleoyl-[acyl-carrier-protein] hydrolase activity (IEA); palmitoyl-[acyl-carrier-protein] hydrolase activity (IEA)
GO process: fatty acid biosynthetic process (IEA)
Domains: Alpha/Beta hydrolase fold; Thioesterase; Thioesterase type II, NRPS/PKS/S-FAS